MPIG6B (megakaryocyte and platelet inhibitory receptor G6b)
Homo sapiens, PhosphoSitePlus regulatory sites

Protein type: Immunoglobulin superfamily; Membrane protein, integral; Receptor, misc.
UniProt: O95866

Modified sites with a known effect (3):
- Y211 phosphorylation: DQEPSLLyADLDHLA | domain G6B | function: molecular association, regulation | protein binding: CSK (induced); Src (induced); Syk (induced); SHP-2 (induced); SHP-1 (induced); Fyn (induced); PLCG2 (induced); PIK3CA (induced) | note: ~70% shifting from the unbound to the bound SHP-2 fraction for the dual phosphopeptide, and ~50% and ~25% binding to the Y211 and Y237 phosphopeptides, respectively;  little or no association with the individual Y211 or Y237 phosphopeptides; Only ~30% of the tandem SH2 domains of SHP-1 bound to the dual phosphopeptide | PMID 11544253; 23185356
- S226 phosphorylation: LSRPRRLsTADPADA | domain G6B | function: molecular association, regulation | protein binding: SH2D1B (effect not reported); Arg (effect not reported) | PMID 23322602
- Y237 phosphorylation: PADASTIyAVVV___ | domain G6B | function: molecular association, regulation | protein binding: SH2D1B (effect not reported); CSK (induced); Src (induced); Syk (induced); SHP-2 (induced); SHP-1 (induced); Fyn (induced); PLCG2 (induced); Arg (effect not reported); PIK3CA (induced) | PMID 23185356; 23322602
